Glycosylphosphatidylinositol anchor attachment 1 protein (gene GPAA1, UniProt O43292, HMDBP11439, locus 8q24.3); also called GAA1 protein homolog, GPI anchor attachment protein 1, hGAA1

Organism: Homo sapiens
Location: Endoplasmic reticulum membrane; Multi-pass membrane protein
General function: Involved in tubulin binding
Specific function: Essential for GPI-anchoring of precursor proteins but not for GPI synthesis. Acts before or during formation of the carbonyl intermediate
Domains: Gaa1 (PF04114)

Associated metabolites
Cer(d18:1/12:0); Cer(d18:1/18:1(9Z)); Cer(d18:1/16:0); Cer(d18:1/18:0); Cer(d18:1/20:0); Cer(d18:1/22:0); Cer(d18:1/24:1(15Z)); Cer(d18:1/26:0); Cer(d18:1/24:0); Cer(d18:1/25:0); Cer(t18:0/16:0); Cer(d18:1/23:0); Cer(d18:0/12:0); Cer(d18:0/14:0); Cer(d18:0/16:0); Cer(d18:0/18:0); Cer(d18:0/18:1(11Z)); Cer(d18:0/18:1(9Z)); Cer(d18:0/20:0); Cer(d18:0/22:0); Cer(d18:0/22:1(13Z)); Cer(d18:0/23:0); Cer(d18:0/24:0); Cer(d18:0/24:1(15Z)); Cer(d18:0/25:0); Cer(d18:0/26:0); Cer(d18:0/26:1(17Z)); Cer(d18:1/14:0); Cer(d18:1/18:1(11Z)); Cer(d18:1/22:1(13Z)); Sphingosine; Sphingosine 1-phosphate; Glucosylsphingosine; Galactosylsphingosine; Phytosphingosine; Phytosphingosine-1-P; Sphinganine; Sphinganine 1-phosphate; 3-Dehydrosphinganine; 3-O-Sulfogalactosylceramide (d18:1/24:0); Galabiosylceramide (d18:1/9Z-18:1); Galabiosylceramide (d18:1/16:0); Galabiosylceramide (d18:1/18:0); Galabiosylceramide (d18:1/20:0); Galabiosylceramide (d18:1/22:0); Galabiosylceramide (d18:1/24:1(15Z)); Galabiosylceramide (d18:1/26:1(17Z)); Galabiosylceramide (d18:1/26:0); Galabiosylceramide (d18:1/24:0); Galabiosylceramide (d18:1/25:0); LacCer(d18:1/12:0); LacCer(d18:1/24:1(15Z)); LacCer(d18:1/26:1(17Z)); LacCer(d18:1/26:0); LacCer(d18:1/25:0); Trihexosylceramide (d18:1/12:0); Trihexosylceramide (d18:1/9Z-18:1); Trihexosylceramide (d18:1/16:0); Trihexosylceramide (d18:1/18:0); Trihexosylceramide (d18:1/20:0); Trihexosylceramide (d18:1/22:0); Trihexosylceramide (d18:1/24:1(15Z)); Trihexosylceramide (d18:1/26:1(17Z)); Trihexosylceramide (d18:1/24:0); Trihexosylceramide (d18:1/25:0); Tetrahexosylceramide (d18:1/12:0); Tetrahexosylceramide (d18:1/9Z-18:1); Tetrahexosylceramide (d18:1/16:0); Tetrahexosylceramide (d18:1/18:0); Tetrahexosylceramide (d18:1/20:0); Tetrahexosylceramide (d18:1/22:0); Tetrahexosylceramide (d18:1/24:1(15Z)); Tetrahexosylceramide (d18:1/26:1(17Z)); Tetrahexosylceramide (d18:1/26:0); Tetrahexosylceramide (d18:1/24:0); Tetrahexosylceramide (d18:1/25:0); GlcCer(d18:1/12:0); GlcCer(d18:1/9Z-18:1); GlcCer(d18:1/16:0); GlcCer(d18:1/18:0); GlcCer(d18:1/20:0); GlcCer(d18:1/22:0); GlcCer(d18:1/24:1(15Z)); GlcCer(d18:1/26:1(17Z)); GlcCer(d18:1/26:0); GlcCer(d18:1/24:0); GlcCer(d18:1/25:0); LacCer(d18:1/16:0); Dihydroceramide; Galactosylceramide (d18:1/16:0); Galactosylceramide (d18:1/18:0); Galactosylceramide (d18:1/20:0); Galactosylceramide (d18:1/22:0); Galactosylceramide (d18:1/24:1(15Z)); Galactosylceramide (d18:1/26:1(17Z)); Galactosylceramide (d18:1/18:1(9Z)); LacCer(d18:1/18:0); Lactosyceramide (d18:1/18:1(9Z)); LacCer(d18:1/22:0); LacCer(d18:1/24:0); Inositol-P-ceramide; Mannosyl-diinositol-phosphorylceramide; Mannosyl-inositol-phosphorylceramide; 3-O-Sulfogalactosylceramide (d18:1/12:0); 3-O-Sulfogalactosylceramide (d18:1/14:0); 3-O-Sulfogalactosylceramide (d18:1/16:0); 3-O-Sulfogalactosylceramide (d18:1/18:0); 3-O-Sulfogalactosylceramide (d18:1/20:0); 3-O-Sulfogalactosylceramide (d18:1/22:0); 3-O-Sulfogalactosylceramide (d18:1/18:1(9Z)); 3-O-Sulfogalactosylceramide (d18:1/24:1(15Z)); 3-O-Sulfogalactosylceramide (d18:1/26:1(17Z)); Galactosylceramide (d18:1/12:0); Galactosylceramide (d18:1/14:0); SM(d18:1/18:0); SM(d18:0/16:0); SM(d18:1/16:0); SM(d16:1/24:1(15Z)); SM(d17:1/24:0); SM(d17:1/24:1(15Z)); SM(d18:1/24:0); SM(d18:1/26:0); SM(d19:1/24:1(15Z)); SM(d18:0/12:0); SM(d18:0/14:0); SM(d18:0/18:0); SM(d18:0/18:1(11Z)); SM(d18:0/18:1(9Z)); SM(d18:0/20:0); SM(d18:0/22:0); SM(d18:0/22:1(13Z)); SM(d18:0/23:0); SM(d18:0/24:0); SM(d18:0/24:1(15Z)); SM(d18:1/12:0); SM(d18:1/14:0); SM(d18:1/18:1(11Z)); SM(d18:1/18:1(9Z)); SM(d18:1/20:0); SM(d18:1/22:0); SM(d18:1/22:1(13Z)); SM(d18:1/23:0); SM(d18:1/24:1(15Z)); N-Glycoloylganglioside GM2; N-Glycoloylganglioside GM1; Ganglioside GM3 (d18:1/12:0); Ganglioside GM3 (d18:1/9Z-18:1); Ganglioside GM3 (d18:1/16:0); Ganglioside GM3 (d18:1/18:0); Ganglioside GM3 (d18:1/20:0); Ganglioside GM3 (d18:1/22:0); Ganglioside GM3 (d18:1/24:1(15Z)); Ganglioside GM3 (d18:1/26:1(17Z))); Ganglioside GM3 (d18:1/26:0); Ganglioside GM3 (d18:1/24:0); Ganglioside GM3 (d18:1/25:0); Ganglioside GM1 (18:1/12:0); Ganglioside GM1 (18:1/9Z-18:1); Ganglioside GM1 (18:1/16:0); Ganglioside GM1 (18:1/18:0); Ganglioside GM1 (18:1/20:0); Ganglioside GM1 (18:1/22:0); Ganglioside GM1 (d18:1/24:1(15Z)); Ganglioside GM1 (d18:1/26:1(17Z))); Ganglioside GM1 (d18:1/26:0); Ganglioside GM1 (d18:1/24:0); Ganglioside GM1 (d18:1/25:0); Ganglioside GM2 (d18:1/12:0); Ganglioside GM2 (d18:1/9Z-18:1); Ganglioside GM2 (d18:1/16:0); Ganglioside GM2 (d18:1/18:0); Ganglioside GM2 (d18:1/20:0); Ganglioside GM2 (d18:1/22:0); Ganglioside GM2 (d18:1/24:1(15Z)); Ganglioside GM2 (d18:1/26:1(17Z)); Ganglioside GM2 (d18:1/26:0); Ganglioside GM2 (d18:1/24:0); Ganglioside GM2 (d18:1/25:0); Ganglioside GM1 (d18:0/12:0); Ganglioside GM1 (d18:0/14:0); Ganglioside GM1 (d18:0/16:0); Ganglioside GM1 (d18:0/18:0); Ganglioside GM1 (d18:0/18:1(11Z)); Ganglioside GM1 (d18:0/18:1(9Z)); Ganglioside GM1 (d18:0/20:0); Ganglioside GM1 (d18:0/22:0); Ganglioside GM1 (d18:0/22:1(13Z)); Ganglioside GM1 (d18:0/23:0); Ganglioside GM1 (d18:0/24:0); Ganglioside GM1 (d18:0/24:1(15Z)); Ganglioside GM1 (d18:0/25:0); Ganglioside GM1 (d18:0/26:0); Ganglioside GM1 (d18:0/26:1(17Z)); Ganglioside GM1 (d18:1/14:0); Ganglioside GM1 (d18:1/18:1(11Z)); Ganglioside GM1 (d18:1/22:1(13Z)); Ganglioside GM1 (d18:1/23:0); Ganglioside GM2 (d18:0/12:0); Ganglioside GM2 (d18:0/14:0); Ganglioside GM2 (d18:0/16:0); Ganglioside GM2 (d18:0/18:0); Ganglioside GM2 (d18:0/18:1(11Z)); Ganglioside GM2 (d18:0/18:1(9Z)); Ganglioside GM2 (d18:0/20:0); Ganglioside GM2 (d18:0/22:0); Ganglioside GM2 (d18:0/22:1(13Z)); Ganglioside GM2 (d18:0/23:0); Ganglioside GM2 (d18:0/24:0); Ganglioside GM2 (d18:0/24:1(15Z)); Ganglioside GM2 (d18:0/25:0); Ganglioside GM2 (d18:0/26:0); Ganglioside GM2 (d18:0/26:1(17Z)); Ganglioside GM2 (d18:1/14:0); Ganglioside GM2 (d18:1/18:1(11Z)); Ganglioside GM2 (d18:1/22:1(13Z)); Ganglioside GM2 (d18:1/23:0); Ganglioside GM3 (d18:0/12:0); Ganglioside GM3 (d18:0/14:0); Ganglioside GM3 (d18:0/16:0); Ganglioside GM3 (d18:0/18:0); Ganglioside GM3 (d18:0/18:1(11Z)); Ganglioside GM3 (d18:0/18:1(9Z)); Ganglioside GM3 (d18:0/20:0); Ganglioside GM3 (d18:0/22:0); Ganglioside GM3 (d18:0/22:1(13Z)); Ganglioside GM3 (d18:0/23:0); Ganglioside GM3 (d18:0/24:0); Ganglioside GM3 (d18:0/24:1(15Z)); Ganglioside GM3 (d18:0/25:0); Ganglioside GM3 (d18:0/26:0); Ganglioside GM3 (d18:0/26:1(17Z)); Ganglioside GM3 (d18:1/14:0); Ganglioside GM3 (d18:1/18:1(11Z)); Ganglioside GM3 (d18:1/22:1(13Z)); Ganglioside GM3 (d18:1/23:0); Ganglioside GT1b (d18:0/12:0); Ganglioside GT1b (d18:0/14:0); Ganglioside GT1b (d18:0/16:0); Ganglioside GT1b (d18:0/18:0); Ganglioside GT1b (d18:0/18:1(11Z)); Ganglioside GT1b (d18:0/18:1(9Z)); Ganglioside GT1b (d18:0/20:0); Ganglioside GT1b (d18:0/22:0); Ganglioside GT1b (d18:0/22:1(13Z)); Ganglioside GT1b (d18:0/23:0); Ganglioside GT1b (d18:0/24:0); Ganglioside GT1b (d18:0/24:1(15Z)); Ganglioside GT1b (d18:0/25:0); Ganglioside GT1b (d18:0/26:0); Ganglioside GT1b (d18:0/26:1(17Z)); Ganglioside GT1b (d18:1/12:0); Ganglioside GT1b (d18:1/14:0); Ganglioside GT1b (d18:1/16:0); Ganglioside GT1b (d18:1/18:0); Ganglioside GT1b (d18:1/18:1(11Z)); Ganglioside GT1b (d18:1/18:1(9Z)); Ganglioside GT1b (d18:1/20:0); Ganglioside GT1b (d18:1/22:0); Ganglioside GT1b (d18:1/22:1(13Z)); Ganglioside GT1b (d18:1/23:0); Ganglioside GT1b (d18:1/24:0); Ganglioside GT1b (d18:1/24:1(15Z)); Ganglioside GT1b (d18:1/25:0); Ganglioside GT1b (d18:1/26:0); Ganglioside GT1b (d18:1/26:1(17Z)); Ganglioside GT1c (d18:0/12:0); Ganglioside GT1c (d18:0/14:0); Ganglioside GT1c (d18:0/16:0); Ganglioside GT1c (d18:0/18:0); Ganglioside GT1c (d18:0/18:1(11Z)); Ganglioside GT1c (d18:0/18:1(9Z)); Ganglioside GT1c (d18:0/20:0); Ganglioside GT1c (d18:0/22:0); Ganglioside GT1c (d18:0/22:1(13Z)); Ganglioside GT1c (d18:0/23:0); Ganglioside GT1c (d18:0/24:0); Ganglioside GT1c (d18:0/24:1(15Z)); Ganglioside GT1c (d18:0/25:0); Ganglioside GT1c (d18:0/26:0); Ganglioside GT1c (d18:0/26:1(17Z)); Ganglioside GT1c (d18:1/12:0); Ganglioside GT1c (d18:1/14:0); Ganglioside GT1c (d18:1/16:0); Ganglioside GT1c (d18:1/18:0); Ganglioside GT1c (d18:1/18:1(11Z)); Ganglioside GT1c (d18:1/18:1(9Z)); Ganglioside GT1c (d18:1/20:0); Ganglioside GT1c (d18:1/22:0); Ganglioside GT1c (d18:1/22:1(13Z)); Ganglioside GT1c (d18:1/23:0); Ganglioside GT1c (d18:1/24:0); Ganglioside GT1c (d18:1/24:1(15Z)); Ganglioside GT1c (d18:1/25:0); Ganglioside GT1c (d18:1/26:0); Ganglioside GT1c (d18:1/26:1(17Z)); Ganglioside GT2 (d18:0/12:0); Ganglioside GT2 (d18:0/14:0); Ganglioside GT2 (d18:0/16:0); Ganglioside GT2 (d18:0/18:0); Ganglioside GT2 (d18:0/18:1(11Z)); Ganglioside GT2 (d18:0/18:1(9Z)); Ganglioside GT2 (d18:0/20:0); Ganglioside GT2 (d18:0/22:0); Ganglioside GT2 (d18:0/22:1(13Z)); Ganglioside GT2 (d18:0/23:0); Ganglioside GT2 (d18:0/24:0); Ganglioside GT2 (d18:0/24:1(15Z)); Ganglioside GT2 (d18:0/25:0); Ganglioside GT2 (d18:0/26:0); Ganglioside GT2 (d18:0/26:1(17Z)); Ganglioside GT2 (d18:1/12:0); Ganglioside GT2 (d18:1/14:0); Ganglioside GT2 (d18:1/16:0); Ganglioside GT2 (d18:1/18:0); Ganglioside GT2 (d18:1/18:1(11Z)); Ganglioside GT2 (d18:1/18:1(9Z)); Ganglioside GT2 (d18:1/20:0); Ganglioside GT2 (d18:1/22:0); Ganglioside GT2 (d18:1/22:1(13Z)); Ganglioside GT2 (d18:1/23:0); Ganglioside GT2 (d18:1/24:0); Ganglioside GT2 (d18:1/24:1(15Z)); Ganglioside GT2 (d18:1/25:0); Ganglioside GT2 (d18:1/26:0); Ganglioside GT2 (d18:1/26:1(17Z)); Ganglioside GT3 (d18:0/12:0); Ganglioside GT3 (d18:0/14:0); Ganglioside GT3 (d18:0/16:0); Ganglioside GT3 (d18:0/18:0); Ganglioside GT3 (d18:0/18:1(11Z)); Ganglioside GT3 (d18:0/18:1(9Z)); Ganglioside GT3 (d18:0/20:0); Ganglioside GT3 (d18:0/22:0); Ganglioside GT3 (d18:0/22:1(13Z)); Ganglioside GT3 (d18:0/23:0); Ganglioside GT3 (d18:0/24:0); Ganglioside GT3 (d18:0/24:1(15Z)); Ganglioside GT3 (d18:0/25:0); Ganglioside GT3 (d18:0/26:0); Ganglioside GT3 (d18:0/26:1(17Z)); Ganglioside GT3 (d18:1/12:0); Ganglioside GT3 (d18:1/14:0); Ganglioside GT3 (d18:1/16:0); Ganglioside GT3 (d18:1/18:0); Ganglioside GT3 (d18:1/18:1(11Z)); Ganglioside GT3 (d18:1/18:1(9Z)); Ganglioside GT3 (d18:1/20:0); Ganglioside GT3 (d18:1/22:0); Ganglioside GT3 (d18:1/22:1(13Z)); Ganglioside GT3 (d18:1/23:0); Ganglioside GT3 (d18:1/24:0); Ganglioside GT3 (d18:1/24:1(15Z)); Ganglioside GT3 (d18:1/25:0); Ganglioside GT3 (d18:1/26:0); Ganglioside GT3 (d18:1/26:1(17Z)); Ganglioside GD3 (d18:1/12:0); Ganglioside GD3 (d18:1/9Z-18:1); Ganglioside GD3 (d18:1/16:0); Ganglioside GD3 (d18:1/18:0); Ganglioside GD3 (d18:1/20:0); Ganglioside GD3 (d18:1/22:0); Ganglioside GD3 (d18:1/24:1(15Z)); Ganglioside GD3 (d18:1/26:1(17Z)); Ganglioside GD3 (d18:1/26:0); Ganglioside GD3 (d18:1/24:0); Ganglioside GD3 (d18:1/25:0); Ganglioside GD2 (d18:1/12:0); Ganglioside GD2 (d18:1/9Z-18:1); Ganglioside GD2 (d18:1/16:0); Ganglioside GD2 (d18:1/18:0); Ganglioside GD2 (d18:1/20:0); Ganglioside GD2 (d18:1/22:0); Ganglioside GD2 (d18:1/24:1(15Z)); Ganglioside GD2 (d18:1/26:1(15Z)); Ganglioside GD2 (d18:1/26:0); Ganglioside GD2 (d18:1/24:0); Ganglioside GD2 (d18:1/25:0); Ganglioside GD1a (d18:0/12:0); Ganglioside GD1a (d18:0/14:0); Ganglioside GD1a (d18:0/16:0); Ganglioside GD1a (d18:0/18:0); Ganglioside GD1a (d18:0/18:1(11Z)); Ganglioside GD1a (d18:0/18:1(9Z)); Ganglioside GD1a (d18:0/20:0); Ganglioside GD1a (d18:0/22:0); Ganglioside GD1a (d18:0/22:1(13Z)); Ganglioside GD1a (d18:0/23:0); Ganglioside GD1a (d18:0/24:0); Ganglioside GD1a (d18:0/24:1(15Z)); Ganglioside GD1a (d18:0/25:0); Ganglioside GD1a (d18:0/26:0); Ganglioside GD1a (d18:0/26:1(17Z)); Ganglioside GD1a (d18:1/12:0); Ganglioside GD1a (d18:1/14:0); Ganglioside GD1a (d18:1/16:0); Ganglioside GD1a (d18:1/18:0); Ganglioside GD1a (d18:1/18:1(11Z)); Ganglioside GD1a (d18:1/18:1(9Z)); Ganglioside GD1a (d18:1/20:0); Ganglioside GD1a (d18:1/22:0); Ganglioside GD1a (d18:1/22:1(13Z)); Ganglioside GD1a (d18:1/23:0); Ganglioside GD1a (d18:1/24:0); Ganglioside GD1a (d18:1/24:1(15Z)); Ganglioside GD1a (d18:1/25:0); Ganglioside GD1a (d18:1/26:0); Ganglioside GD1a (d18:1/26:1(17Z)); Ganglioside GD1b (d18:0/12:0); Ganglioside GD1b (d18:0/14:0); Ganglioside GD1b (d18:0/16:0); Ganglioside GD1b (d18:0/18:0); Ganglioside GD1b (d18:0/18:1(11Z)); Ganglioside GD1b (d18:0/18:1(9Z)); Ganglioside GD1b (d18:0/20:0); Ganglioside GD1b (d18:0/22:0); Ganglioside GD1b (d18:0/22:1(13Z)); Ganglioside GD1b (d18:0/23:0); Ganglioside GD1b (d18:0/24:0); Ganglioside GD1b (d18:0/24:1(15Z)); Ganglioside GD1b (d18:0/25:0); Ganglioside GD1b (d18:0/26:0); Ganglioside GD1b (d18:0/26:1(17Z)); Ganglioside GD1b (d18:1/12:0); Ganglioside GD1b (d18:1/14:0); Ganglioside GD1b (d18:1/16:0); Ganglioside GD1b (d18:1/18:0); Ganglioside GD1b (d18:1/18:1(11Z)); Ganglioside GD1b (d18:1/18:1(9Z)); Ganglioside GD1b (d18:1/20:0); Ganglioside GD1b (d18:1/22:0); Ganglioside GD1b (d18:1/22:1(13Z)); Ganglioside GD1b (d18:1/23:0); Ganglioside GD1b (d18:1/24:0); Ganglioside GD1b (d18:1/24:1(15Z)); Ganglioside GD1b (d18:1/25:0); Ganglioside GD1b (d18:1/26:0); Ganglioside GD1b (d18:1/26:1(17Z)); Ganglioside GD2 (d18:0/12:0); Ganglioside GD2 (d18:0/14:0); Ganglioside GD2 (d18:0/16:0); Ganglioside GD2 (d18:0/18:0); Ganglioside GD2 (d18:0/18:1(11Z)); Ganglioside GD2 (d18:0/18:1(9Z)); Ganglioside GD2 (d18:0/20:0); Ganglioside GD2 (d18:0/22:0); Ganglioside GD2 (d18:0/22:1(13Z)); Ganglioside GD2 (d18:0/23:0); Ganglioside GD2 (d18:0/24:0); Ganglioside GD2 (d18:0/24:1(15Z)); Ganglioside GD2 (d18:0/25:0); Ganglioside GD2 (d18:0/26:0); Ganglioside GD2 (d18:0/26:1(17Z)); Ganglioside GD2 (d18:1/14:0); Ganglioside GD2 (d18:1/18:1(11Z)); Ganglioside GD2 (d18:1/22:1(13Z)); Ganglioside GD2 (d18:1/23:0); Ganglioside GD3 (d18:0/12:0); Ganglioside GD3 (d18:0/14:0); Ganglioside GD3 (d18:0/16:0); Ganglioside GD3 (d18:0/18:0); Ganglioside GD3 (d18:0/18:1(11Z)); Ganglioside GD3 (d18:0/18:1(9Z)); Ganglioside GD3 (d18:0/20:0); Ganglioside GD3 (d18:0/22:0); Ganglioside GD3 (d18:0/22:1(13Z)); Ganglioside GD3 (d18:0/23:0); Ganglioside GD3 (d18:0/24:0); Ganglioside GD3 (d18:0/24:1(15Z)); Ganglioside GD3 (d18:0/25:0); Ganglioside GD3 (d18:0/26:0); Ganglioside GD3 (d18:0/26:1(17Z)); Ganglioside GD3 (d18:1/14:0); Ganglioside GD3 (d18:1/18:1(11Z)); Ganglioside GD3 (d18:1/22:1(13Z)); Ganglioside GD3 (d18:1/23:0); Ganglioside GQ1c (d18:0/12:0); Ganglioside GQ1c (d18:0/14:0); Ganglioside GQ1c (d18:0/16:0); Ganglioside GQ1c (d18:0/18:0); Ganglioside GQ1c (d18:0/18:1(11Z)); Ganglioside GQ1c (d18:0/18:1(9Z)); Ganglioside GQ1c (d18:0/20:0); Ganglioside GQ1c (d18:0/22:0); Ganglioside GQ1c (d18:0/22:1(13Z)); Ganglioside GQ1c (d18:0/23:0); Ganglioside GQ1c (d18:0/24:0); Ganglioside GQ1c (d18:0/24:1(15Z)); Ganglioside GQ1c (d18:0/25:0); Ganglioside GQ1c (d18:0/26:0); Ganglioside GQ1c (d18:0/26:1(17Z)); Ganglioside GQ1c (d18:1/12:0); Ganglioside GQ1c (d18:1/14:0); Ganglioside GQ1c (d18:1/16:0); Ganglioside GQ1c (d18:1/18:0); Ganglioside GQ1c (d18:1/18:1(11Z)); Ganglioside GQ1c (d18:1/18:1(9Z)); Ganglioside GQ1c (d18:1/20:0); Ganglioside GQ1c (d18:1/22:0); Ganglioside GQ1c (d18:1/22:1(13Z)); Ganglioside GQ1c (d18:1/23:0); Ganglioside GQ1c (d18:1/24:0); Ganglioside GQ1c (d18:1/24:1(15Z)); Ganglioside GQ1c (d18:1/25:0); Ganglioside GQ1c (d18:1/26:0); Ganglioside GQ1c (d18:1/26:1(17Z)); SM(d18:1/26:1(17Z)); SM(d18:0/14:1(9Z)(OH)); SM(d18:0/16:1(9Z)(OH)); SM(d18:0/16:1(9Z)); SM(d18:0/20:2(11Z,14Z)); SM(d18:0/22:1(13Z)(OH)); SM(d18:0/22:2(13Z,16Z)(OH)); SM(d18:0/22:3(10Z,13Z,16Z)); SM(d18:0/24:1(15Z)(OH))

Gene Ontology
Component: cell part; gpi-anchor transamidase complex; integral to membrane; intrinsic to membrane; membrane part; protein complex; macromolecular complex

References
PMID 15489334, PMID 17974005, PMID 11483512, PMID 9468317, PMID 10393431